Calpastatin (gene CAST, UniProt P20811, BMDBP02004)

Organism: Bos taurus
Type: enzyme
General function: Cell motility
Specific function: Specific inhibition of calpain (calcium-dependent cysteine protease). Plays a key role in postmortem tenderization of meat and have been proposed to be involved in muscle protein degradation in living tissue.

Associated metabolites
L-Cysteine